Organism: Lactococcus lactis subsp. lactis (strain IL1403) (Streptococcus lactis)

Sub-pathway: 5-amino-1-(5-phospho-D-ribosyl)imidazole from N(2)-formyl-N(1)-(5-phospho-D-ribosyl)glycinamide
Step 1 of 2: Phosphoribosylformylglycinamidine synthase subunit PurL, gene purL (LL1530), UniProt Q9CFE8, EC 6.3.5.3
  N(2)-formyl-N(1)-(5-phospho-beta-D-ribosyl)glycinamide + L-glutamine + ATP + H2O = 2-formamido-N(1)-(5-O-phospho-beta-D-ribosyl)acetamidine + L-glutamate + ADP + phosphate + H(+) [RHEA:17129]
  Location: Cytoplasm
  Function: Part of the phosphoribosylformylglycinamidine synthase complex involved in the purines biosynthetic pathway. Catalyzes the ATP-dependent conversion of formylglycinamide ribonucleotide (FGAR) and glutamine to yield formylglycinamidine ribonucleotide (FGAM) and glutamate. The FGAM synthase complex is composed of three subunits. PurQ produces an ammonia molecule by converting glutamine to glutamate. PurL transfers the ammonia molecule to FGAR to form FGAM in an ATP-dependent manner. PurS interacts with PurQ and PurL and is thought to assist in the transfer of the ammonia molecule from PurQ to PurL.
  Evidence for the pathway: by sequence model
Step 1 of 2: Phosphoribosylformylglycinamidine synthase subunit PurQ, gene purQ (LL1531), UniProt Q9CFE7, EC 6.3.5.3, 3.5.1.2
  N(2)-formyl-N(1)-(5-phospho-beta-D-ribosyl)glycinamide + L-glutamine + ATP + H2O = 2-formamido-N(1)-(5-O-phospho-beta-D-ribosyl)acetamidine + L-glutamate + ADP + phosphate + H(+) [RHEA:17129]
  L-glutamine + H2O = L-glutamate + NH4(+) [RHEA:15889]
  Location: Cytoplasm
  Function: Part of the phosphoribosylformylglycinamidine synthase complex involved in the purines biosynthetic pathway. Catalyzes the ATP-dependent conversion of formylglycinamide ribonucleotide (FGAR) and glutamine to yield formylglycinamidine ribonucleotide (FGAM) and glutamate. The FGAM synthase complex is composed of three subunits. PurQ produces an ammonia molecule by converting glutamine to glutamate. PurL transfers the ammonia molecule to FGAR to form FGAM in an ATP-dependent manner. PurS interacts with PurQ and PurL and is thought to assist in the transfer of the ammonia molecule from PurQ to PurL.
  Evidence for the pathway: by sequence model
Step 2 of 2: Phosphoribosylformylglycinamidine cyclo-ligase, gene purM (LL1524), UniProt Q9CFF4, EC 6.3.3.1
  2-formamido-N(1)-(5-O-phospho-beta-D-ribosyl)acetamidine + ATP = 5-amino-1-(5-phospho-beta-D-ribosyl)imidazole + ADP + phosphate + H(+) [RHEA:23032]
  Location: Cytoplasm
  Evidence for the pathway: by sequence model

Sub-pathway: 5-amino-1-(5-phospho-D-ribosyl)imidazole-4-carboxamide from 5-amino-1-(5-phospho-D-ribosyl)imidazole-4-carboxylate
Step 1 of 2: Phosphoribosylaminoimidazole-succinocarboxamide synthase, gene purC (LL1533), UniProt O68830, EC 6.3.2.6
  5-amino-1-(5-phospho-D-ribosyl)imidazole-4-carboxylate + L-aspartate + ATP = (2S)-2-[5-amino-1-(5-phospho-beta-D-ribosyl)imidazole-4-carboxamido]succinate + ADP + phosphate + 2 H(+) [RHEA:22628]

Sub-pathway: 5-formamido-1-(5-phospho-D-ribosyl)imidazole-4-carboxamide from 5-amino-1-(5-phospho-D-ribosyl)imidazole-4-carboxamide (10-formyl THF route)
Step 1 of 1: Bifunctional purine biosynthesis protein PurH, gene purH (LL1518), UniProt Q9CFG0, EC 2.1.2.3, 3.5.4.10
  (6R)-10-formyltetrahydrofolate + 5-amino-1-(5-phospho-beta-D-ribosyl)imidazole-4-carboxamide = 5-formamido-1-(5-phospho-D-ribosyl)imidazole-4-carboxamide + (6S)-5,6,7,8-tetrahydrofolate [RHEA:22192]
  IMP + H2O = 5-formamido-1-(5-phospho-D-ribosyl)imidazole-4-carboxamide [RHEA:18445]
  Evidence for the pathway: by sequence model

Sub-pathway: IMP from 5-formamido-1-(5-phospho-D-ribosyl)imidazole-4-carboxamide
Step 1 of 1: Bifunctional purine biosynthesis protein PurH, gene purH (LL1518), UniProt Q9CFG0, EC 2.1.2.3, 3.5.4.10
  (6R)-10-formyltetrahydrofolate + 5-amino-1-(5-phospho-beta-D-ribosyl)imidazole-4-carboxamide = 5-formamido-1-(5-phospho-D-ribosyl)imidazole-4-carboxamide + (6S)-5,6,7,8-tetrahydrofolate [RHEA:22192]
  IMP + H2O = 5-formamido-1-(5-phospho-D-ribosyl)imidazole-4-carboxamide [RHEA:18445]
  Evidence for the pathway: by sequence model

Sub-pathway: N(1)-(5-phospho-D-ribosyl)glycinamide from 5-phospho-alpha-D-ribose 1-diphosphate
Step 2 of 2: Phosphoribosylamine--glycine ligase, gene purD (LL1513), UniProt Q9ZF44, EC 6.3.4.13
  5-phospho-beta-D-ribosylamine + glycine + ATP = N(1)-(5-phospho-beta-D-ribosyl)glycinamide + ADP + phosphate + H(+) [RHEA:17453]
  Cofactors: Mg(2+), Mn(2+)
  Evidence for the pathway: by sequence model

Pathway: IMP biosynthesis via de novo pathway (purine metabolism) in Lactococcus lactis subsp. lactis (strain IL1403) (Streptococcus lactis).
